SRSF7: innate immunity interactions
Curated in InnateDB. Organism: Homo sapiens.

- EED interacts with SRSF7 (physical association). anti bait coimmunoprecipitation, epithelial cell, prostate gland, PMID 24457600; affinity chromatography technology, PMID 24457600
- EZH2 interacts with SRSF7 (physical association). anti bait coimmunoprecipitation, epithelial cell, prostate gland, PMID 24457600; affinity chromatography technology, PMID 24457600
- Phosphorylation of SRSF7 by SRPK2 (phosphorylation reaction; SRPK2 as enzyme, SRSF7 as enzyme target). protein kinase assay, PMID 23602568
- Phosphorylation of SRSF7 by SRPK1 (phosphorylation reaction; SRPK1 as enzyme, SRSF7 as enzyme target). protein kinase assay, PMID 23602568
- SRSF7 interacts with HNF1A (physical association). coimmunoprecipitation, hepatocyte, hepatoma cell line, PMID 18160415; affinity chromatography technology, PMID 18160415
- SRSF7 physically interacts with SREK1 (physical interaction). pull down, PMID 14559993; two hybrid, PMID 14559993
- SUZ12 interacts with SRSF7 (physical association). anti bait coimmunoprecipitation, epithelial cell, prostate gland, PMID 24457600; affinity chromatography technology, PMID 24457600